stab2 (ZFIN:ZDB-GENE-041210-336)
Organism: Danio rerio
Type: Gene Ontology causal activity model

Annotated activities:
- stab2 acts causally upstream of or within positive regulation of lymphangiogenesis [mutant phenotype: PMID 23484014]
- stab2 acts causally upstream of or within blood vessel development [mutant phenotype: PMID 24586357]
- stab2 acts causally upstream of or within blood vessel endothelial cell differentiation [mutant phenotype: PMID 24586357]